Isoproterenol (part 7 of 10)
Rattus norvegicus, Comparative Toxicogenomics Database, MeSH D007545

- [Isoproterenol affects fatty acid metabolic process] which results in increased abundance of Fatty Acids, Nonesterified, in Plasma (PMID 33242989)
- [Isoproterenol affects fatty acid metabolic process] which results in increased abundance of Fatty Acids, Nonesterified, in Heart (PMID 32757845, 33242989)
- [Isoproterenol affects fatty acid metabolic process] which results in increased abundance of Fatty Acids, Nonesterified, in Liver (PMID 32757845)
- [Isoproterenol affects fatty acid metabolic process] which results in increased abundance of Palmitic Acid, in Heart (PMID 32924446)
- [Isoproterenol affects fatty acid metabolic process] which results in increased abundance of stearic acid, in Heart (PMID 32924446)
- zingiberene inhibits the reaction [[Isoproterenol affects fatty acid metabolic process] which results in increased abundance of Fatty Acids, Nonesterified], in Plasma (PMID 33242989)
- zingiberene inhibits the reaction [[Isoproterenol affects fatty acid metabolic process] which results in increased abundance of Fatty Acids, Nonesterified], in Heart (PMID 33242989)
- Isoproterenol results in increased fibroblast proliferation, in Heart, Fibroblasts (PMID 24945829)
- 1-Methyl-3-isobutylxanthine promotes the reaction [Isoproterenol results in increased gluconeogenesis], in Hepatocytes (PMID 7693125)
- Isoproterenol results in increased gluconeogenesis, in Hepatocytes (PMID 7693125)
- Isoproterenol results in increased gluconeogenesis, in Liver (PMID 165683)
- Nicardipine promotes the reaction [Isoproterenol results in increased gluconeogenesis], in Hepatocytes (PMID 7693125)
- Nifedipine promotes the reaction [Isoproterenol results in increased gluconeogenesis], in Hepatocytes (PMID 7693125)
- 4-(2-methylthiophenyl)-N-(1,2,3,4-tetrahydronaphthalen-1-yl)-1-piperazinehexanamide inhibits the reaction [Dietary Fats promotes the reaction [[Isoproterenol affects glucose metabolic process] which results in increased abundance of Glucose]], in Serum (PMID 32329363)
- Atorvastatin inhibits the reaction [Dietary Fats promotes the reaction [[Isoproterenol affects glucose metabolic process] which results in increased abundance of Glucose]], in Serum (PMID 32329363)
- Dietary Fats promotes the reaction [[Isoproterenol affects glucose metabolic process] which results in increased abundance of Glucose], in Serum (PMID 32329363)
- Isoproterenol affects glucose metabolic process, in Serum (PMID 32329363)
- [Isoproterenol affects glucose metabolic process] which results in increased abundance of Glucose, in Serum (PMID 32329363)
- SB 269970 affects the reaction [Dietary Fats promotes the reaction [[Isoproterenol affects glucose metabolic process] which results in increased abundance of Glucose]], in Serum (PMID 32329363)
- [SB 269970 co-treated with 4-(2-methylthiophenyl)-N-(1,2,3,4-tetrahydronaphthalen-1-yl)-1-piperazinehexanamide] inhibits the reaction [Dietary Fats promotes the reaction [[Isoproterenol affects glucose metabolic process] which results in increased abundance of Glucose]], in Serum (PMID 32329363)
- Isoproterenol affects glutamate metabolic process, in Heart (PMID 32924446)
- [Isoproterenol affects glutamate metabolic process] which results in decreased abundance of Glutamic Acid, in Heart (PMID 32924446)
- Atenolol inhibits the reaction [Isoproterenol results in decreased glutathione biosynthetic process], in Heart (PMID 22391854)
- Atenolol promotes the reaction [Quercetin inhibits the reaction [Isoproterenol results in decreased glutathione biosynthetic process]], in Heart (PMID 22391854)
- Isoproterenol results in decreased glutathione biosynthetic process, in Plasma (PMID 25794854)
- Isoproterenol results in decreased glutathione biosynthetic process, in Heart, Mitochondria (PMID 26721194)
- Isoproterenol results in decreased glutathione biosynthetic process, in Heart (PMID 22391854, 26996544)
- Quercetin inhibits the reaction [Isoproterenol results in decreased glutathione biosynthetic process], in Heart (PMID 22391854)
- Quercetin promotes the reaction [Atenolol inhibits the reaction [Isoproterenol results in decreased glutathione biosynthetic process]], in Heart (PMID 22391854)
- [Streptozocin co-treated with Isoproterenol] affects glutathione biosynthetic process, in Myocardium (PMID 24954035)
- Thymol inhibits the reaction [Isoproterenol results in decreased glutathione biosynthetic process], in Heart, Mitochondria (PMID 26721194)
- Thymol inhibits the reaction [Isoproterenol results in decreased glutathione biosynthetic process], in Heart (PMID 26996544)
- Vanillic Acid inhibits the reaction [Isoproterenol results in decreased glutathione biosynthetic process], in Plasma (PMID 25794854)
- benidipine inhibits the reaction [[Isoproterenol results in increased glutathione catabolic process] which results in decreased abundance of Glutathione], in Heart (PMID 25269373)
- [Isoproterenol results in increased glutathione catabolic process] which results in decreased abundance of Glutathione, in Heart (PMID 25269373)
- 5-Methoxypsoralen inhibits the reaction [[Isoproterenol affects glutathione metabolic process] which results in decreased abundance of Glutathione], in Plasma (PMID 35815753)
- alpha-pinene inhibits the reaction [[Isoproterenol affects glutathione metabolic process] which results in decreased abundance of Glutathione], in Plasma (PMID 32602371)
- alpha-pinene inhibits the reaction [[Isoproterenol affects glutathione metabolic process] which results in decreased abundance of Glutathione], in Heart (PMID 32602371)
- anethole inhibits the reaction [[Isoproterenol affects glutathione metabolic process] which results in decreased abundance of Glutathione], in Heart, Mitochondria (PMID 35430261)
- Apigenin inhibits the reaction [Isoproterenol results in increased glutathione metabolic process], in Myoblasts, Cardiac, Cell Line (PMID 30152906)
- Apigenin inhibits the reaction [[Isoproterenol results in increased glutathione metabolic process] which results in decreased abundance of Glutathione], in Myoblasts, Cardiac, Cell Line (PMID 30152906)
- bisabolol inhibits the reaction [Isoproterenol results in increased glutathione metabolic process], in Plasma (PMID 30088836)
- bisabolol inhibits the reaction [Isoproterenol results in increased glutathione metabolic process], in Heart (PMID 30088836)
- bisabolol inhibits the reaction [[Isoproterenol results in increased glutathione metabolic process] which results in decreased abundance of Glutathione], in Plasma (PMID 30088836)
- bisabolol inhibits the reaction [[Isoproterenol results in increased glutathione metabolic process] which results in decreased abundance of Glutathione], in Heart (PMID 30088836)
- caryophyllene inhibits the reaction [[Isoproterenol affects glutathione metabolic process] which results in decreased abundance of Glutathione], in Plasma (PMID 34816538)
- Catechin inhibits the reaction [Isoproterenol affects glutathione metabolic process], in Heart, Mitochondria (PMID 23261676)
- Enalapril inhibits the reaction [Isoproterenol results in increased glutathione metabolic process], in Heart (PMID 30623541)
- Enalapril inhibits the reaction [[Isoproterenol results in increased glutathione metabolic process] which results in decreased abundance of Glutathione], in Heart (PMID 30623541)
- erdosteine inhibits the reaction [[Isoproterenol affects glutathione metabolic process] which results in decreased abundance of Glutathione], in Heart (PMID 33210414)
- ferruginol inhibits the reaction [[Isoproterenol affects glutathione metabolic process] which results in decreased abundance of Glutathione], in Heart (PMID 32946155)
- geraniol inhibits the reaction [[Isoproterenol affects glutathione metabolic process] which results in decreased abundance of Glutathione], in Plasma (PMID 35608392)
- geraniol inhibits the reaction [[Isoproterenol affects glutathione metabolic process] which results in decreased abundance of Glutathione], in Heart (PMID 35608392)
- Hesperidin inhibits the reaction [Isoproterenol results in increased glutathione metabolic process], in Heart (PMID 30623541)
- Hesperidin inhibits the reaction [[Isoproterenol results in increased glutathione metabolic process] which results in decreased abundance of Glutathione], in Heart (PMID 30623541)
- Isoproterenol affects glutathione metabolic process, in Heart, Mitochondria (PMID 23261676, 35430261)
- Isoproterenol affects glutathione metabolic process, in Myocardium (PMID 24201307, 37806379)
- Isoproterenol affects glutathione metabolic process, in Heart (PMID 23872883, 25537132, 27527349)
- Isoproterenol affects glutathione metabolic process, in Plasma (PMID 32602371, 33242989, 34816538)
- [Isoproterenol affects glutathione metabolic process] which results in decreased abundance of Glutathione, in Myocardium (PMID 24201307, 37806379)
- [Isoproterenol affects glutathione metabolic process] which results in decreased abundance of Glutathione, in Heart (PMID 23872883, 25537132, 27527349)
- [Isoproterenol affects glutathione metabolic process] which results in decreased abundance of Glutathione, in Plasma (PMID 32602371, 33242989, 34816538)
- [Isoproterenol affects glutathione metabolic process] which results in decreased abundance of Glutathione, in Heart, Mitochondria (PMID 35430261)
- [Isoproterenol affects glutathione metabolic process] which results in increased abundance of Glutathione Disulfide, in Myocardium (PMID 37806379)
- Isoproterenol results in increased glutathione metabolic process, in Heart (PMID 30088836, 30623541, 35014750)
- Isoproterenol results in increased glutathione metabolic process, in Myoblasts, Cardiac, Cell Line (PMID 30152906)
- Isoproterenol results in increased glutathione metabolic process, in Plasma (PMID 30088836)
- [Isoproterenol results in increased glutathione metabolic process] which results in decreased abundance of Glutathione, in Heart (PMID 30088836, 30623541, 35014750)
- [Isoproterenol results in increased glutathione metabolic process] which results in decreased abundance of Glutathione, in Myoblasts, Cardiac, Cell Line (PMID 30152906)
- [Isoproterenol results in increased glutathione metabolic process] which results in decreased abundance of Glutathione, in Plasma (PMID 30088836)
- Lutein inhibits the reaction [[Isoproterenol affects glutathione metabolic process] which results in decreased abundance of Glutathione], in Heart (PMID 34435724)
- Plant Extracts inhibits the reaction [Isoproterenol affects glutathione metabolic process], in Heart (PMID 23872883)
- Plant Extracts inhibits the reaction [[Isoproterenol affects glutathione metabolic process] which results in decreased abundance of Glutathione], in Heart (PMID 23872883)
- protocatechuic acid inhibits the reaction [[Isoproterenol affects glutathione metabolic process] which results in decreased abundance of Glutathione], in Heart (PMID 36593721)
- punicalagin inhibits the reaction [[Isoproterenol affects glutathione metabolic process] which results in decreased abundance of Glutathione], in Myocardium (PMID 37806379)
- punicalagin inhibits the reaction [[Isoproterenol affects glutathione metabolic process] which results in increased abundance of Glutathione Disulfide], in Myocardium (PMID 37806379)
- Quercetin inhibits the reaction [Isoproterenol affects glutathione metabolic process], in Heart (PMID 25537132, 27527349)
- Quercetin inhibits the reaction [[Isoproterenol affects glutathione metabolic process] which results in decreased abundance of Glutathione], in Heart (PMID 25537132, 27527349)
- sinapinic acid inhibits the reaction [[Isoproterenol affects glutathione metabolic process] which results in decreased abundance of Glutathione], in Heart (PMID 32627257)
- Vincristine inhibits the reaction [Isoproterenol affects glutathione metabolic process], in Myocardium (PMID 24201307)
- Vincristine inhibits the reaction [Isoproterenol affects glutathione metabolic process], in Heart (PMID 25537132)
- Vincristine inhibits the reaction [[Isoproterenol affects glutathione metabolic process] which results in decreased abundance of Glutathione], in Myocardium (PMID 24201307)
- Vincristine inhibits the reaction [[Isoproterenol affects glutathione metabolic process] which results in decreased abundance of Glutathione], in Heart (PMID 25537132)
- zingiberene inhibits the reaction [[Isoproterenol affects glutathione metabolic process] which results in decreased abundance of Glutathione], in Plasma (PMID 33242989)
- zingiberene inhibits the reaction [[Isoproterenol affects glutathione metabolic process] which results in decreased abundance of Glutathione], in Heart (PMID 33242989)
- 5-Methoxypsoralen inhibits the reaction [Isoproterenol results in decreased glutathione peroxidase activity], in Plasma (PMID 35815753)
- alpha-pinene inhibits the reaction [Isoproterenol results in decreased glutathione peroxidase activity], in Erythrocytes (PMID 32602371)
- alpha-pinene inhibits the reaction [Isoproterenol results in decreased glutathione peroxidase activity], in Heart (PMID 32602371)
- anethole inhibits the reaction [Isoproterenol results in decreased glutathione peroxidase activity], in Heart, Mitochondria (PMID 35430261)
- Atenolol promotes the reaction [Quercetin inhibits the reaction [Isoproterenol results in decreased glutathione peroxidase activity]], in Heart (PMID 22391854)
- ferruginol inhibits the reaction [Isoproterenol results in decreased glutathione peroxidase activity], in Heart (PMID 32946155)
- geraniol inhibits the reaction [Isoproterenol results in decreased glutathione peroxidase activity], in Plasma (PMID 35608392)
- geraniol inhibits the reaction [Isoproterenol results in decreased glutathione peroxidase activity], in Heart (PMID 35608392)
- Isoproterenol results in decreased glutathione peroxidase activity, in Heart, Mitochondria (PMID 26721194, 35430261)
- Isoproterenol results in decreased glutathione peroxidase activity, in Heart (PMID 22391854, 26996544, 32602371)
- Isoproterenol results in decreased glutathione peroxidase activity, in Plasma (PMID 35608392, 35815753)
- Isoproterenol results in decreased glutathione peroxidase activity, in Erythrocytes (PMID 32602371, 33242989)
- Isoproterenol results in increased glutathione peroxidase activity, in Heart (PMID 16158394)
- protocatechuic acid inhibits the reaction [Isoproterenol results in decreased glutathione peroxidase activity], in Heart (PMID 36593721)
- Quercetin inhibits the reaction [Isoproterenol results in decreased glutathione peroxidase activity], in Heart (PMID 22391854)
- sinapinic acid inhibits the reaction [Isoproterenol results in decreased glutathione peroxidase activity], in Heart (PMID 32627257)
- Thymol inhibits the reaction [Isoproterenol results in decreased glutathione peroxidase activity], in Heart, Mitochondria (PMID 26721194)
- Thymol inhibits the reaction [Isoproterenol results in decreased glutathione peroxidase activity], in Heart (PMID 26996544)
- zingiberene inhibits the reaction [Isoproterenol results in decreased glutathione peroxidase activity], in Erythrocytes (PMID 33242989)
- zingiberene inhibits the reaction [Isoproterenol results in decreased glutathione peroxidase activity], in Heart (PMID 33242989)
- anethole inhibits the reaction [Isoproterenol results in decreased glutathione transferase activity], in Heart, Mitochondria (PMID 35430261)
- Isoproterenol results in decreased glutathione transferase activity, in Tissues (PMID 35130744)
- Isoproterenol results in decreased glutathione transferase activity, in Heart, Mitochondria (PMID 35430261)
- [Isoproterenol results in increased negative regulation of transferase activity] which results in decreased glutathione transferase activity, in Myocardium (PMID 32007421)
- Rosuvastatin Calcium inhibits the reaction [Isoproterenol results in decreased glutathione transferase activity], in Tissues (PMID 35130744)
- Rosuvastatin Calcium inhibits the reaction [[Isoproterenol results in increased negative regulation of transferase activity] which results in decreased glutathione transferase activity], in Myocardium (PMID 32007421)
- Tretinoin inhibits the reaction [[Isoproterenol results in increased negative regulation of transferase activity] which results in decreased glutathione transferase activity], in Myocardium (PMID 32007421)
- Isoproterenol affects glycine metabolic process, in Heart (PMID 32924446)
- [Isoproterenol affects glycine metabolic process] which results in decreased abundance of 2-methylbutyrylglycine, in Heart (PMID 32924446)
- [Isoproterenol affects glycine metabolic process] which results in decreased abundance of dimethylglycine, in Heart (PMID 32924446)
- 16,16-Dimethylprostaglandin E2 inhibits the reaction [[Epinephrine co-treated with Isoproterenol] results in increased glycogen catabolic process], in Hepatocytes, Cells, Cultured (PMID 3238002)
- Dinoprostone inhibits the reaction [[Epinephrine co-treated with Isoproterenol] results in increased glycogen catabolic process], in Hepatocytes, Cells, Cultured (PMID 3238002)
- [Epinephrine co-treated with Isoproterenol] results in increased glycogen catabolic process, in Hepatocytes, Cells, Cultured (PMID 3238002)
- Isoproterenol results in decreased glycogen catabolic process, in Hepatocytes, Cells, Cultured (PMID 2353117)
- Isoproterenol results in increased glycogen catabolic process, in Liver (PMID 165683)
- Isoproterenol results in increased glycogen catabolic process, in Hepatocytes, Cells, Cultured (PMID 6253273)
- Pertussis Toxin inhibits the reaction [16,16-Dimethylprostaglandin E2 inhibits the reaction [[Epinephrine co-treated with Isoproterenol] results in increased glycogen catabolic process]], in Hepatocytes, Cells, Cultured (PMID 3238002)
- Pertussis Toxin inhibits the reaction [Dinoprostone inhibits the reaction [[Epinephrine co-treated with Isoproterenol] results in increased glycogen catabolic process]], in Hepatocytes, Cells, Cultured (PMID 3238002)
- Isoproterenol promotes the reaction [Calcium results in increased glycolytic process], in Heart (PMID 8884025)
- Isoproterenol results in decreased glycolytic process, in Myocardium (PMID 3158144)
- Isoproterenol results in increased glycolytic process, in Heart (PMID 8884025)
- pranolium inhibits the reaction [Isoproterenol results in decreased glycolytic process], in Myocardium (PMID 3158144)
- Isoproterenol affects glycoside metabolic process, in Heart (PMID 32924446)
- [Isoproterenol affects glycoside metabolic process] which results in decreased abundance of Glucosides, in Heart (PMID 32924446)
- Isoproterenol affects guanine metabolic process, in Heart (PMID 32924446)
- [Isoproterenol affects guanine metabolic process] which results in decreased abundance of Guanine, in Heart (PMID 32924446)
- geraniol inhibits the reaction [Isoproterenol results in increased heart contraction], in Heart (PMID 35608392)
- Isoproterenol affects heart contraction, in Myocytes, Cardiac, Cells, Cultured (PMID 28099878)
- [Isoproterenol affects regulation of heart rate] which results in increased heart contraction, in Heart (PMID 38439645)
- Isoproterenol results in increased heart contraction, in Heart (PMID 35608392)
- p-coumaric acid inhibits the reaction [[Isoproterenol results in increased regulation of heart rate] which results in increased heart contraction], in Heart (PMID 38439645)
- Isoproterenol promotes the reaction [p-Methoxy-N-methylphenethylamine results in increased histamine secretion mediated by immunoglobulin], in Lung, Mast Cells, Cells, Cultured (PMID 1714621)
- bellidifolin inhibits the reaction [Isoproterenol results in increased histone H3 acetylation], in Myocytes, Cardiac, Cell Line (PMID 37528096)
- Isoproterenol results in increased histone H3 acetylation, in Myocytes, Cardiac, Cell Line (PMID 37528096)
- geraniol inhibits the reaction [[Isoproterenol affects homocysteine metabolic process] which results in increased abundance of Homocysteine], in Plasma (PMID 35608392)
- Isoproterenol affects homocysteine metabolic process, in Plasma (PMID 35608392, 38439645)
- [Isoproterenol affects homocysteine metabolic process] which results in increased abundance of Homocysteine, in Plasma (PMID 35608392, 38439645)
- p-coumaric acid inhibits the reaction [[Isoproterenol affects homocysteine metabolic process] which results in increased abundance of Homocysteine], in Plasma (PMID 38439645)
- [Isoproterenol co-treated with Caffeine] results in decreased hydrogen sulfide biosynthetic process, in Plasma (PMID 29447158)
- 5-Methoxypsoralen inhibits the reaction [Isoproterenol results in increased inflammatory response], in Heart (PMID 35815753)
- erdosteine inhibits the reaction [Isoproterenol results in increased inflammatory response], in Heart (PMID 33210414)
- ferruginol inhibits the reaction [Isoproterenol results in increased inflammatory response], in Heart (PMID 32946155)
- Isoproterenol affects inflammatory response, in Heart (PMID 24286936)
- Isoproterenol results in increased inflammatory response, in Heart (PMID 32946155, 33210414, 35815753)
- Arbutin inhibits the reaction [Isoproterenol results in decreased isocitrate dehydrogenase [NAD(P)+] activity], in Heart, Mitochondria (PMID 32757845)
- Isoproterenol results in decreased isocitrate dehydrogenase [NAD(P)+] activity, in Heart, Mitochondria (PMID 26721194, 32627257, 32757845)
- sinapinic acid inhibits the reaction [Isoproterenol results in decreased isocitrate dehydrogenase [NAD(P)+] activity], in Heart, Mitochondria (PMID 32627257)
- Thymol inhibits the reaction [Isoproterenol results in decreased isocitrate dehydrogenase [NAD(P)+] activity], in Heart, Mitochondria (PMID 26721194)
- Catechin inhibits the reaction [Isoproterenol affects isocitrate metabolic process], in Heart, Mitochondria (PMID 23261676)
- Isoproterenol affects isocitrate metabolic process, in Heart, Mitochondria (PMID 23261676)
- [Hesperidin co-treated with 2-chloro-5-nitrobenzanilide] inhibits the reaction [[Streptozocin co-treated with Isoproterenol] affects lactate dehydrogenase activity], in Myocardium (PMID 24954035)
- Hesperidin inhibits the reaction [[Streptozocin co-treated with Isoproterenol] affects lactate dehydrogenase activity], in Myocardium (PMID 24954035)
- Isoproterenol results in increased lactate dehydrogenase activity, in Serum (PMID 24117263, 25794854, 26721194)
- Isoproterenol results in increased lactate dehydrogenase activity, in Blood, Serum (PMID 33998037)
- nuciferine inhibits the reaction [Isoproterenol results in increased lactate dehydrogenase activity], in Blood, Serum (PMID 33998037)
- Quercetin inhibits the reaction [Isoproterenol results in increased lactate dehydrogenase activity], in Serum (PMID 24117263)
- Rutin inhibits the reaction [Isoproterenol results in increased lactate dehydrogenase activity], in Serum (PMID 24117263)
- sinapinic acid inhibits the reaction [Isoproterenol results in increased lactate dehydrogenase activity], in Serum (PMID 32627257)
- [Streptozocin co-treated with Isoproterenol] affects lactate dehydrogenase activity, in Myocardium (PMID 24954035)
- Thymol inhibits the reaction [Isoproterenol results in increased lactate dehydrogenase activity], in Serum (PMID 26721194)
- Vanillic Acid inhibits the reaction [Isoproterenol results in increased lactate dehydrogenase activity], in Serum (PMID 25794854)
- Isoproterenol results in decreased L-ascorbic acid biosynthetic process, in Plasma (PMID 25794854)
- Isoproterenol results in decreased L-ascorbic acid biosynthetic process, in Heart (PMID 26996544)
- Thymol inhibits the reaction [Isoproterenol results in decreased L-ascorbic acid biosynthetic process], in Heart (PMID 26996544)
- Vanillic Acid inhibits the reaction [Isoproterenol results in decreased L-ascorbic acid biosynthetic process], in Plasma (PMID 25794854)
- bisabolol inhibits the reaction [Isoproterenol results in increased L-ascorbic acid metabolic process], in Plasma (PMID 30088836)
- bisabolol inhibits the reaction [Isoproterenol results in increased L-ascorbic acid metabolic process], in Heart (PMID 30088836)
- bisabolol inhibits the reaction [[Isoproterenol results in increased L-ascorbic acid metabolic process] which results in decreased abundance of Ascorbic Acid], in Plasma (PMID 30088836)
- bisabolol inhibits the reaction [[Isoproterenol results in increased L-ascorbic acid metabolic process] which results in decreased abundance of Ascorbic Acid], in Heart (PMID 30088836)
- caryophyllene inhibits the reaction [[Isoproterenol affects L-ascorbic acid metabolic process] which results in decreased abundance of Ascorbic Acid], in Plasma (PMID 34816538)
- Isoproterenol affects L-ascorbic acid metabolic process, in Plasma (PMID 34816538)
- [Isoproterenol affects L-ascorbic acid metabolic process] which results in decreased abundance of Ascorbic Acid, in Plasma (PMID 34816538)
- Isoproterenol results in increased L-ascorbic acid metabolic process, in Plasma (PMID 30088836)
- Isoproterenol results in increased L-ascorbic acid metabolic process, in Heart (PMID 30088836)
- [Isoproterenol results in increased L-ascorbic acid metabolic process] which results in decreased abundance of Ascorbic Acid, in Plasma (PMID 30088836)
- [Isoproterenol results in increased L-ascorbic acid metabolic process] which results in decreased abundance of Ascorbic Acid, in Heart (PMID 30088836)
- 4-(2-methylthiophenyl)-N-(1,2,3,4-tetrahydronaphthalen-1-yl)-1-piperazinehexanamide inhibits the reaction [Dietary Fats promotes the reaction [Isoproterenol results in increased L-aspartate:2-oxoglutarate aminotransferase activity]], in Serum (PMID 32329363)
- 4-(2-methylthiophenyl)-N-(1,2,3,4-tetrahydronaphthalen-1-yl)-1-piperazinehexanamide inhibits the reaction [Isoproterenol promotes the reaction [Dietary Fats results in increased L-aspartate:2-oxoglutarate aminotransferase activity]], in Serum (PMID 32329363)
- Atorvastatin inhibits the reaction [Dietary Fats promotes the reaction [Isoproterenol results in increased L-aspartate:2-oxoglutarate aminotransferase activity]], in Serum (PMID 32329363)
- Atorvastatin inhibits the reaction [Isoproterenol promotes the reaction [Dietary Fats results in increased L-aspartate:2-oxoglutarate aminotransferase activity]], in Serum (PMID 32329363)
- Dietary Fats promotes the reaction [Isoproterenol results in increased L-aspartate:2-oxoglutarate aminotransferase activity], in Serum (PMID 32329363)
- Isoproterenol promotes the reaction [Dietary Fats results in increased L-aspartate:2-oxoglutarate aminotransferase activity], in Serum (PMID 32329363)
- Isoproterenol results in increased L-aspartate:2-oxoglutarate aminotransferase activity, in Serum (PMID 24117263, 32329363, 35130744)
- Quercetin inhibits the reaction [Isoproterenol results in increased L-aspartate:2-oxoglutarate aminotransferase activity], in Serum (PMID 24117263)
- Rosuvastatin Calcium inhibits the reaction [Isoproterenol results in increased L-aspartate:2-oxoglutarate aminotransferase activity], in Serum (PMID 35130744)
- Rutin inhibits the reaction [Isoproterenol results in increased L-aspartate:2-oxoglutarate aminotransferase activity], in Serum (PMID 24117263)
- SB 269970 inhibits the reaction [4-(2-methylthiophenyl)-N-(1,2,3,4-tetrahydronaphthalen-1-yl)-1-piperazinehexanamide inhibits the reaction [Dietary Fats promotes the reaction [Isoproterenol results in increased L-aspartate:2-oxoglutarate aminotransferase activity]]], in Serum (PMID 32329363)
- SB 269970 inhibits the reaction [4-(2-methylthiophenyl)-N-(1,2,3,4-tetrahydronaphthalen-1-yl)-1-piperazinehexanamide inhibits the reaction [Isoproterenol promotes the reaction [Dietary Fats results in increased L-aspartate:2-oxoglutarate aminotransferase activity]]], in Serum (PMID 32329363)
- Valsartan inhibits the reaction [Isoproterenol results in increased L-aspartate:2-oxoglutarate aminotransferase activity], in Serum (PMID 24117263)
- Isoproterenol results in decreased learning (PMID 32865837)
- sodium thiosulfate inhibits the reaction [Isoproterenol results in decreased learning] (PMID 32865837)
- Isoproterenol results in increased leukocyte chemotaxis involved in inflammatory response, in Heart (PMID 27527349)
- Quercetin inhibits the reaction [Isoproterenol results in increased leukocyte chemotaxis involved in inflammatory response], in Heart (PMID 27527349)
- Atorvastatin inhibits the reaction [[Dietary Fats co-treated with Isoproterenol] results in increased leukocyte migration involved in inflammatory response], in Heart (PMID 32329363)
